folate polyglutamylation

Organism: Arabidopsis thaliana
Source: AraCyc 15.0

Identifier: PWY-2161
Pathway class: Folate Biosynthesis
Linked pathways: 5,10-methylenetetrahydropteroyl mono-L-glutamate -> folate transformations II
Evidence: author statement, experimental
References: PMID 11337394, 9190084, 11960743, 2201683, 1536856, 11752472, 1644815, 12668769

Summary:
General background: Folates act as carriers of one-carbon units in bacterial, mammalian and plant tissues and have been found central to the biosynthesis of various elemental compounds, including glycine, methionine, formylmethionine, thymidylate, pantothenate and purine nucleotides [PMID 11337394].

Polyglutamylation of folates up to seven glutamates appears to be crucial since the turnover rate of those compounds is markedly increased [PMID 9190084] and meets the high demands for folates as observed in plants [PMID 11960743]. The turnover of polyglutamylated folates is realized in various pathways (see folate polyglutamylation II) ensuring the recycling and interconversion of those at high costs produced metabolites. The broad variety of folates biosynthesized in tetrahydrofolate biosynthesis II or folate transformations II form the substrates for the polyglutamylation (this pathway) and the pathway transforming the various folate species (see folate transformations I).

About the pathway: Polyglutamylation probably takes place after the reduction step of dihydrofoalate to tetrahydrofolate inclusive the subsequent conversion of related derivatives. The addition of glutamate residues to folate occurs via γ-carboxy-links that represent a specific bond which cannot be cleaved by peptidases or proteases specific for α-carboxyl-linked peptide bonds and require the catalytic specificity of gamma-glutamyl hydrolase.

The serine hydroxymethyltransferase converts 5,10-methylene-THF to tetrahydrofolate and possesses also a second catalytic activity converting 5,10-methenyl-tetrahydrofolate to 5-formyl-tetrahydrofolate in the presence of glycine [PMID 2201683] [PMID 1536856]. In the next reaction(s) folylpolyglutamate synthase catalyzes the stepwise formation of polyglutamates from various folates [PMID 11752472] which range from terahydrofolate polyglutamates over N10formyl-tetrahydrofolates to 5,10-methylene-tetrahydrofolates. 

The intermediary step of the reversible formation of N10formyl-tetrahydrofolate from tetrahydrofolate is carried out by formate-tetrahydrofolate ligase (syn. 10-formyl-THF synthetase) which has been demonstrated to possess a monofunctional activity in plants in contrast to the trifunctional complex in other eucaryotes [PMID 1644815] [PMID 12668769].

Steps:
1. a tetrahydrofolate + ATP + formate => a 10-formyltetrahydrofolate + ADP + phosphate (EC 6.3.4.3; FORMATETHFLIG-RXN)
   enzyme: formate-tetrahydrofolate ligase, encoded by AT2G12280.1, AT2G12200.1; evidence: computational
   enzyme: formate-tetrahydrofolate ligase, encoded by AT1G50480.1; evidence: computational, experimental, PMID 12668769, 1644815
   enzyme: AT1G50480.1, encoded by AT1G50480.1; evidence: computational
   enzyme: 10-formyltetrahydrofolate synthetase, encoded by AT1G50480.1; evidence: computational, experimental, PMID 1644815, 12668769. Note: The spinach 10-formyl-THF synthetase sequence [PMID 1644815] was used to screen the Arabidopsis dbEST to select an N-terminal sequence homolog to the spinach sequence. Finally a cDNA was isolated containing an amino acid sequence conserved in other 10-formyl-THF synthetases. Unlike in other eukaryotes, where a trifunctional enzyme (C1-THF-synthase) converts 10-formyl-THF to 5,10-methylene-THF, plants have been shown to possess a monofunctional 10-formyl-THF synthetase. Furthermore, it has been demonstrated that the C1-THF synthase/SHMT pathway (which includes the 10-formyl-THF synthetase) in Arabidopsis can compensate for deficiency of serine when the primary glycine decarboxylase complex/serine hydroxymethyltransferase (GDC/SHMT) pathway is disturbed [PMID 12668769].   The 10-formyl-THF synthetase isolated from pea exhibited a strong preference for polyglutamylated substrates. The affinity increased significantly from mono (Km = 40 uM) to pentaglutamylated THF (Km = 3 uM).
   enzyme: AT2G12200.1, encoded by AT2G12200.1; evidence: computational
   enzyme: AT2G12280.1, encoded by AT2G12280.1; evidence: computational
2. a 10-formyltetrahydrofolate + L-glutamate + ATP => a 10-formyltetrahydrofolate + ADP + phosphate (EC 6.3.2.17; FORMYLTHFGLUSYNTH-RXN; location: chloroplast stroma, mitochondrial lumen, cytosol)
   enzyme: folylpolyglutamate synthetase, encoded by AT5G05980.1; located in chloroplast stroma; evidence: experimental, PMID 11752472. Note: The DFB protein has a specific activity of 0.20 nmol/h/mg of protein for the 10-CHO-CH2-H4F-Glu1 substrate [PMID 11752472].
   enzyme: tetrahydrofolylpolyglutamate synthase, encoded by AT3G55630.3; located in cytosol; evidence: experimental, PMID 11752472. Note: The DFD protein has a specific activity of 0.39 nmol/h/mg of protein for the 10-CHO-CH2-H4F-Glu1 substrate [PMID 11752472].
   enzyme: 10-formyl-THF folylpolyglutamate synthetase, encoded by AT3G10160.1; activated by (6S)-5-formyl-tetrahydrofolate mono-L-glutamate (allosteric); located in mitochondrial matrix; evidence: experimental, PMID 11752472. Note: The DFC protein has a specific activity of 0.15 nmol/h/mg of protein for the 10-CHO-H4F-Glu1 substrate [PMID 11752472].  It can also interact with alternative substrates. The DFC protein has a specific activity of 0.14 nmol/h/mg of protein for the 5-CH3-H4F-Glu1 substrate and 0.11 nmol/h/mg of protein for the 5-CHO-H4F-Glu1 substrate [PMID 11752472].
3. L-serine + a tetrahydrofolate <=> glycine + a 5,10-methylenetetrahydrofolate + H2O (EC 2.1.2.1; GLYOHMETRANS-RXN)
   enzyme: glycine hydroxymethyltransferase, encoded by AT4G32520.1, AT4G13930.1, AT5G26780.2, AT4G13890.1, AT1G22020.1, AT1G36370.1; evidence: computational
   enzyme: serine hydroxymethyltransferase, encoded by AT4G37930.1; evidence: author statement, computational, experimental, PMID 9232907, 16661733
   enzyme: serine hydroxymethyltransferase, gene not recorded; located in mitochondrion; evidence: experimental, PMID 15888445, 8480361, 11087421, 2201683, 1536856. Note: Serine hydroxymethyltransferase (SHMT) catalyzes the reversible conversion of 5,10-methylene-tetrahydrofolate and glycine to form serine and tetrahydrofolate. It was demonstrated that this enzyme possesses a second catalytic activity converting 5,10-methenyl-tetrahydrofolate to 5-formyl-tetrahydrofolate in the presence of glycine as shown for isolated SHMT from rabbit liver and E. coli [PMID 2201683] [PMID 1536856]. The SHMT prefers polyglutamylated substrates (Km = 40 uM) to monoglutamylated substrates (140 uM). This enzyme is thought to be the main catalyst for 5-formyl-tetrahydrofolate (5-CHO-THF) formation in plants. The role of 5-CHO-THF in the C1-metabolism still remains to be solved. 5-CHO-THF is the most stable natural folate and the only one that does not serve as a cofactor in one-carbon metabolism. Instead, 5-CHO-THF is a potent inhibitor of SHMT and most other folatedependent enzymes in vitro and thought to be regulated by 5-formyltetrahydrofolate cycloligase during photorespiration [PMID 8480361] [PMID 15888445].
4. a 5,10-methylenetetrahydrofolate + L-glutamate + ATP => a 5,10-methylenetetrahydrofolate + phosphate + ADP (EC 6.3.2.17; RXN0-2921; location: mitochondrial lumen, chloroplast stroma, cytosol)
   enzyme: methylene-THF folylpolyglutamate synthetase, encoded by AT3G10160.1; located in mitochondrial matrix; evidence: experimental, PMID 11752472. Note: The DFC protein has a specific activity of 0.08 nmol/h/mg of protein for the CH2-H4F-Glu1 substrate [PMID 11752472].
5. L-glutamate + a tetrahydrofolate + ATP => a tetrahydrofolate + phosphate + ADP (EC 6.3.2.17; FOLYLPOLYGLUTAMATESYNTH-RXN; location: chloroplast stroma, mitochondrial lumen, cytosol)
   enzyme: folylpolyglutamate synthetase, encoded by AT3G10160.1; located in mitochondrial matrix; evidence: experimental, PMID 11752472. Note: The DFC protein has a specific activity of 0.08 nmol/h/mg of protein for the H4F-Glu1 substrate [PMID 11752472].
   enzyme: folylpolyglutamate synthetase, encoded by AT5G05980.1; located in chloroplast stroma; evidence: experimental, PMID 11752472
   enzyme: folylpolyglutamate synthetase, encoded by AT3G55630.3; located in cytosol; evidence: experimental, PMID 11752472

Genes (13): AT2G12280, AT2G12200, THFS, DFB, DFD, DFC, SHM3, SHM1, SHM4, SHM2, EDA36, SHM6, SHM7
